myt1a (ZFIN:ZDB-GENE-030131-3885)
GO-CAM causal activity model. Organism: Danio rerio.

Annotated activities:
- myt1a acts causally upstream of or within cranial skeletal system development [PMID 27358179]